Category: MSC
Organism: Homo sapiens
Source: CSPA celltype, cell type

Members (70):
- ABCA8, ADCY9, ADGRE5, ALCAM, ALPL, ANO6, ANPEP, ANTXR1, ATP1B3, BSG, CACNA2D1, CD109, CD276, CD44, CD59, CD63, CLDND1, CLMP, COL6A3, CPM, CSF1, EGFR, EMILIN1, ENTPD1, FAM234A, FN1, FOLR1, GGT5, GPR155, HLA-DPB1, HSPG2, ITGA3, ITGA5, ITGAV, ITGB1, LEPR, LRP1, LRRN4CL, LTBR, LY75, MME, MPZL1, MRC2, NEGR1, NFASC, NPR3, NPTN, NRP1, NT5E, PDGFRA
- PDGFRB, PRNP, PROCR, PTK7, S1PR2, SCARB2, SEMA7A, SLC1A4, SLC1A5, SLC2A1, SLC39A14, SLC3A2, SLC44A2, TFPI, TFRC, THBS1, TPBG, TSPAN8, VASN, VCAM1